Putative hemin transporter

Functional roles, each with the reactions it catalyses.

Thioredoxin reductase (EC 1.8.1.9)
  NADPH + H+ + trdox <=> NADP + trdrd (rxn05289)
Magnesium transporter
  Mg [inside] <=> Mg [outside] (rxn05616)

Class: Clustering-based subsystems